Hottip (MGI:MGI:3642509)
Organism: Mus musculus
Type: Gene Ontology causal activity model

Annotated activities:
- Hottip acts causally upstream of or within hindlimb morphogenesis [mutant phenotype: PMID 25909911]
- Hottip acts causally upstream of or within bone morphogenesis [mutant phenotype: PMID 25909911]
- Hottip acts causally upstream of or within neuromuscular process [mutant phenotype: PMID 25909911]
- Hottip acts causally upstream of or within skeletal muscle fiber development [mutant phenotype: PMID 25909911]